5-methyltryptamine
Homo sapiens, Comparative Toxicogenomics Database, MeSH C027552

5-methyltryptamine analog results in decreased activity of protein:
- CYP1A2, CYP2A6, CYP2B6, CYP2C19, CYP2C9, CYP2D6, CYP2E1 (PMID 26599973)

5-methyltryptamine results in decreased activity of protein:
- MAOA (PMID 28302559)

Interactions in context:
- [5-methyltryptamine analog results in decreased activity of CYP1A2 protein] which results in decreased metabolism of Phenacetin (PMID 26599973)
- [5-methyltryptamine analog results in decreased activity of CYP2A6 protein] which results in decreased metabolism of coumarin (PMID 26599973)
- [5-methyltryptamine analog results in decreased activity of CYP2B6 protein] which results in decreased metabolism of Bupropion (PMID 26599973)
- [5-methyltryptamine analog results in decreased activity of CYP2C19 protein] which results in decreased metabolism of Omeprazole (PMID 26599973)
- [5-methyltryptamine analog results in decreased activity of CYP2C9 protein] which results in decreased metabolism of Diclofenac (PMID 26599973)
- [5-methyltryptamine analog results in decreased activity of CYP2D6 protein] which results in decreased metabolism of Dextromethorphan (PMID 26599973)
- [5-methyltryptamine analog results in decreased activity of CYP2E1 protein] which results in decreased metabolism of Chlorzoxazone (PMID 26599973)

Effects on cell and tissue processes:
- 5-methyltryptamine analog results in decreased androgen metabolic process, in Microsomes, Liver (PMID 26599973)
- [5-methyltryptamine analog results in decreased androgen metabolic process] which results in decreased metabolism of Testosterone, in Microsomes, Liver (PMID 26599973)
